L-selenocysteine biosynthesis II (archaea and eukaryotes)

Organisms with evidence: Bos taurus, Gallus gallus, Homo sapiens, Methanocaldococcus jannaschii, Methanococcus maripaludis, Methanococcus vannielii, Mus musculus
Source: MetaCyc

Reactions in order:
1. a tRNAsec + L-serine + ATP => an L-seryl-[tRNAsec] + diphosphate + AMP (EC 6.1.1.11; RXN0-2161)
   enzyme: L-serine:tRNASec ligase (AMP-forming) [Escherichia coli], encoded by serS (b0893); located in cytosol
   enzyme: seryl-tRNAsec synthetase [Methanococcus maripaludis], encoded by serS (MMP0879)
2. an L-seryl-[tRNAsec] + ATP <=> an O-phospho-L-seryl-[tRNASec] + ADP + H+ (EC 2.7.1.164; RXN-10038)
   enzyme: O-phosphoseryl-tRNAsec kinase [Methanocaldococcus jannaschii], encoded by pstK (MJ1538)
   enzyme: O-phosphoseryl-tRNA[Ser]Sec kinase [Mus musculus], encoded by Pstk (Q8BP74); cofactors: Mg2+; inhibited by a tRNAsec
3. H2O + selenide + ATP => selenophosphate + phosphate + AMP (EC 2.7.9.3; 2.7.9.3-RXN)
   enzyme: selenophosphate synthetase, gene not recorded
   enzyme: selenophosphate synthetase [Mus musculus], encoded by Sephs2 (P97364); cofactors: Se0
   enzyme: selenide, water dikinase [Escherichia coli], encoded by selD (b1764); cofactors: K+, Mg2+; inhibited by Zn2+, AMP (competitive); located in cytosol
4. an O-phospho-L-seryl-[tRNASec] + selenophosphate + H2O => an L-selenocysteinyl-[tRNAsec] + 2 phosphate (EC 2.9.1.2; RXN-10039)
   enzyme: selenocysteine synthase [Mus musculus], encoded by Sepsecs (Q6P6M7); cofactors: pyridoxal 5'-phosphate
   enzyme: O-phosphoseryl-tRNA:selenocysteinyl-tRNA synthase [Methanococcus maripaludis], encoded by spcS (MMP0595); cofactors: pyridoxal 5'-phosphate
   follows step 2

Genes (7): serS, pstK, Pstk, Sephs2, selD, Sepsecs, spcS

Identifier: PWY-6281
Pathway class: L-selenocysteine Biosynthesis
Linked pathways: L-serine -> L-serine biosynthesis I
Expected taxonomic range: Eukaryota; Archaea
References: PMID 19279205, 1702199, 1939093, 8510147, 1834670, 2531290, 1839607, 2408012, 1396569, 2963963, 2524495, 1370545, 12110581, 2529478, 18252769, 7033244, 16508009, 19344749, 17916946, 17194211, 17346238, 3033637

Summary:
General Background

Se0 is an essential trace element for many (but not all) organisms from all domains of life. For example among animals, mammals require selenium but some protists, such as Trypanosoma brucei, do not [PMID 19279205]. The green alga Chlamydomonas reinhardii contains selenoproteins, but land plants and yeast do not [PMID 12110581]. The best studied biological form of Se0 is the amino acid L-selenocysteine (sec). The compound display pages for Se0 and L-selenocysteine show links to enzymes in MetaCyc for which Se0 is functionally important. In addition, see EC 1.12.98.1, EC 1.12.98.3, EC 1.12.2.1 and EC 1.8.4.12. Se0 is also present in selenonucleosides that have been identified in bacterial tRNAs. Reviewed in [PMID 19344749].

In L-selenocysteine the thiol group of L-cysteine is replaced by a selenol group. L-selenocysteine is considered to be the 21st genetically encoded amino acid because it is co-translationally inserted into nacent polypeptide chains at an in-frame UGA nonsnense codon in the mRNA. This is done by a decoding mechanism that involves a selenocysteine insertion sequence (SECIS) element in the mRNA and coordinated interactions between RNA-protein complexes. A model for the role of these cytoplasmic and nuclear supramolecular complex interactions in L-selenocysteine biosynthesis has been proposed [PMID 16508009]. The function of L-selenocysteine in proteins remains to be completely defined, although its occurrence in the active site of some redox-active enzymes suggests a role in their catalytic mechanism. There are two known pathways for selenocysteine biosynthesis. One is found in bacteria (see pathway L-selenocysteine biosynthesis I (bacteria)) and the other is found in archaea and eukaryotes (this pathway), which has interesting phylogenetic implications. Reviewed in [PMID 19344749].

About This Pathway

The pathway shown here is found in some archaea and eukaryotes, the best studied organisms being certain methanogens, and mammals [PMID 17194211]. It is an indirect, tRNA-dependent pathway for amino acid biosynthesis in which the amino acid is synthesized on its tRNA. A non-cognate amino acid is first attached to the tRNA and is then converted to the cognate amino acid by tRNA-dependent modifying enzymes. Other examples of an indirect, tRNA-dependent amino acid biosynthetic pathway are L-asparagine biosynthesis III (tRNA-dependent) and glutaminyl-tRNAgln biosynthesis via transamidation (as compared with tRNA charging).

The difference between this pathway and the bacterial L-selenocysteine biosynthetic pathway ( L-selenocysteine biosynthesis I (bacteria)) is that in bacteria an L-seryl-[tRNAsec] is directly converted to an L-selenocysteinyl-[tRNAsec], whereas in archaea and eukaryotes an L-seryl-[tRNAsec] is first converted to an O-phospho-L-seryl-[tRNASec] by a kinase and the O-phosphoserine-containing product is transformed to L-selenocysteine by SepSecS. In both pathways, selenophosphate is the Se0 donor, synthesized from hydrogen selenide and ATP by selenophosphate synthetase (in [PMID 17346238]). Reviewed in [PMID 19344749, 18252769, 17916946].

In this pathway of L-selenocysteine biosynthesis on a tRNAsec, a tRNAsec is charged with L-serine. The seryl moiety of the an L-seryl-[tRNAsec] formed is phosphorylated by O-phosphoseryl-tRNAsec kinase to form an an O-phospho-L-seryl-[tRNASec] intermediate which is then modified to an L-selenocysteinyl-[tRNAsec] by O-phosphoseryl-tRNA:selenocysteinyl-tRNA synthase. Thus, the backbone for L-selenocysteine is L-serine. Although the pathway is identical in archaea and eukaryota, a difference between them in a tRNAsec identity elements for the phosphorylation reaction has been found. Reviewed in [PMID 18252769, 17916946].

The seryl-tRNA synthetase step in this pathway is shared among bacteria, archaea and eukaryota. However, this pathway then diverges from the bacterial pathway. In the bacterial L-selenocysteine biosynthetic pathway selenocysteine synthase converts an L-seryl-[tRNAsec] to an L-selenocysteinyl-[tRNAsec] and L-selenocysteine is incorporated into proteins using an RNA element that facilitates UGA recognition and the selenocysteine-specific elongation factor SelB (see pathway L-selenocysteine biosynthesis I (bacteria)). In this archaeal and eukaryotic pathway an L-seryl-[tRNAsec] is first converted to an O-phospho-L-seryl-[tRNASec] by O-phosphoseryl-tRNAsec kinase and the bound 3-phospho-L-serine is converted to L-selenocysteine by O-phosphoseryl-tRNA:selenocysteinyl-tRNA synthase using selenophosphate. Reviewed in [PMID 18252769, 17916946].
